# TAOK3
Type: protein
Organism: Homo sapiens
Identifier: Q9H2K8
Protein name: Serine/threonine-protein kinase TAO3

Targets:
- TAOK3 up-regulates STK3 by phosphorylation. PMID 23431053
- TAOK3 up-regulates STK3/4 (protein family) by phosphorylation. PMID 23431053
- TAOK3 up-regulates STK4 by phosphorylation. PMID 23431053
- TAOK3 up-regulates the activity of TAOK3 by phosphorylation at Thr181, Tyr183. PMID 10559204